Constraint-Based Reconstruction and Analyses of Metabolic Models: Open-Source Python Tools and Applications to Cancer
Constraint-Based Reconstruction and Analyses of Metabolic Models: Open-Source Python Tools and Applications to Cancer. Rachel H. Ng, et al. Front Oncol. 2022;12:914594. PMC9303011, F2

Overview of Python software for major components of COBRA methods. Constraint-based metabolic modeling first requires loading a metabolic model into software that handles the various parts of the modeling framework (grey), such as metabolites, reactions, genes, stoichiometric matrix, and flux solutions. New metabolic models can be reconstructed from genome sequences and database, quality-checked by model testing software, made consistent using gap-filling tools, and visualized using web-based packages. Using the metabolic model, FBA (yellow) finds an optimal flux distribution that follows stoichiometry under steady state and can further be extended to dynamic systems. Since there are alternative optima (blue) to FBA, FVA and geometric FBA can be used to characterize the solution space. We can perturb (red) the system to predict the effect of knockouts and use such predictions to design an optimal system (‘strain’). To improve FBA predictions, we can add biophysical (green) constraints based on thermodynamics, proteins, and macromolecular expression. Metabolic modeling can be further enhanced by integration of multi-omics (purple) data, such as extracting reduced models based on omics data and adding regulatory constraints. Using omics data, metabolic modeling can become high-dimensional (brown), through single cell modeling and community modeling. Multiple metabolic models can be reduced into ensemble objects. In contrast to FBA, unbiased (pink) approaches do not require an objective function. These include methods for sampling flux distributions and pathway analyses. Names of software packages are in bold.

Automatic matches of the figure's words to Homo sapiens gene names (unchecked): MAX, SET, TF
